MNXR113588: (+)-secoisolariciresinol:NADPH+ oxidoreductase

Reaction: H(+) + (-)-lariciresinol + NADPH = NADP(+) + (+)-secoisolariciresinol
Mass and charge balanced.
EC numbers: 1.23.1.4 ((-)-lariciresinol reductase); 1.3.1.-

The same reaction in each source database:
- KEGG R10228 ((+)-secoisolariciresinol:NADPH+ oxidoreductase): (+)-Secoisolariciresinol + NADP+ <=> (-)-Lariciresinol + NADPH + H+
- MetaCyc RXN-8684: (+)-secoisolariciresinol + NADP+ <= (-)-lariciresinol + NADPH + H+
- Rhea 34431: (+)-secoisolariciresinol + NADP(+) = (-)-lariciresinol + NADPH + H(+)
- ModelSEED rxn25069 (RXN-8684.c; (+)-secoisolariciresinol:NADPH+ oxidoreductase): NADPH + H+ + Lariciresinol = NADP + (+)-secoisolariciresinol
